MNXR177704: acetyl-CoA: [elongator tRNAMet]-cytidine34 N4-acetyltransferase (ATP-hydrolysing)

Reaction: acetyl-CoA (MNXM1104266) + ATP (MNXM3) + Elongation-tRNAmet (MNXM511735) + H2O (WATER) = an N4-acetylcytidine34 in [elongator tRNAmet] (MNXM17486) + H(+) (MNXM1) + ADP (MNXM40333) + CoA (MNXM727276) + phosphate (MNXM9)
Mass and charge balanced.
Compounds:
- acetyl-CoA (MNXM1104266; chebi:57288), C23H34N7O17P3S, charge -4, SMILES CC(=O)SCCNC(=O)CCNC(=O)[C@H](O)C(C)(C)COP(=O)([O-])OP(=O)([O-])OC[C@H]1O[C@@H](N2C=NC3=C2N=CN=C3N)[C@H](O)[C@@H]1OP(=O)([O-])[O-]
- ATP (MNXM3; chebi:30616), C10H12N5O13P3, charge -4, SMILES NC1=NC=NC2=C1N=CN2[C@@H]1O[C@H](COP(=O)([O-])OP(=O)([O-])OP(=O)([O-])[O-])[C@@H](O)[C@H]1O
- Elongation-tRNAmet (MNXM511735; seedM:cpd27017), C9H11N3O11P2*2, charge -2, SMILES [*]OP(=O)([O-])OC[C@H]1O[C@@H](N2C=CC(N)=NC2=O)[C@H](O)[C@@H]1OP(=O)([O-])O[*]
- H2O (WATER; mnx:WATER), H2O, charge 0, SMILES [H]O[H]
- an N4-acetylcytidine34 in [elongator tRNAmet] (MNXM17486; metacycM:Elongator-tRNAMet-acetylcytidine), C11H13N3O12P2*2, charge -2, SMILES [*]OP(=O)([O-])OC[C@H]1O[C@@H](N2C=CC(NC(C)=O)=NC2=O)[C@H](O)[C@@H]1OP(=O)([O-])O[*]
- H(+) (MNXM1; mnx:PROTON), H, charge 1, SMILES [H+]
- ADP (MNXM40333; chebi:456216), C10H12N5O10P2, charge -3, SMILES NC1=NC=NC2=C1N=CN2[C@@H]1O[C@H](COP(=O)([O-])OP(=O)([O-])[O-])[C@@H](O)[C@H]1O
- CoA (MNXM727276; chebi:57287), C21H32N7O16P3S, charge -4, SMILES CC(C)(COP(=O)([O-])OP(=O)([O-])OC[C@H]1O[C@@H](N2C=NC3=C2N=CN=C3N)[C@H](O)[C@@H]1OP(=O)([O-])[O-])[C@@H](O)C(=O)NCCC(=O)NCCS
- phosphate (MNXM9; chebi:43474), HO4P, charge -2, SMILES [H]OP(=O)([O-])[O-]
EC numbers: 2.3.1.193 (tRNA(Met) cytidine acetyltransferase)

The same reaction in each source database:
- ModelSEED rxn26343 (acetyl-CoA: [elongator tRNAMet]-cytidine34 N4-acetyltransferase (ATP-hydrolysing); RXN0-5418.c; TmcA; YpfI; tRNAMet cytidine acetyltransferase): H2O + ATP + Acetyl-CoA + Elongation-tRNAmet = ADP + Phosphate + CoA + H+ + Elongator-tRNAMet-acetylcytidine
